# NrfR regulon

Organism: Bacteroides cellulosilyticus DSM 14838
Source: RegPrecise 3
Regulator type: Transcription factor
Regulation mode: activator
Size: 3 genes in 1 operons
Method: comparative genomics reconstruction; positions are relative to the first gene's start codon

Regulated operons:
- nrfH-nrfA-nrfI. Site: GATGTAATCATTATTACACT at -65 (score 6.6). Genes: nrfH (BACCELL_02840): Cytochrome c nitrite reductase, small subunit NrfH; nrfA (BACCELL_02841): Cytochrome c552 precursor (EC 1.7.2.2); nrfI (BACCELL_02842): Cytochrome c biogenesis protein.

Biological process: Nitrate and nitrite respiration
Effector: Nitrite
Regulator family: CRP
Regulator locus tag: BACCELL_02845
Regulog: NrfR - Bacteroidaceae
